Compound: D-Altritol
KEGG compound C21524

[Properties]
* Formula: C6H14O6
* Exact mass: 182.0790
* Mol weight: 182.17

[Reactions]
* D-Altritol + NAD+ <=> D-Tagatose + NADH + H+ (R11638, EC 1.1.1.407)

[Cross-references]
* PubChem: 336445162
* PDB-CCD: TLZ[PDBj]
